An enzyme

## Reaction
2-deoxy-scyllo-inosamine + NAD(P)+ = 3-amino-2,3-dideoxy-scyllo-inosose + NAD(P)H + H+

## Reactions in KEGG
2-Deoxy-scyllo-inosamine + NAD+ <=> 3-Amino-2,3-dideoxy-scyllo-inosose + NADH + H+ (R08892)
2-Deoxy-scyllo-inosamine + NADP+ <=> 3-Amino-2,3-dideoxy-scyllo-inosose + NADPH + H+ (R10130)

## Substrates
2-deoxy-scyllo-inosamine; NAD+; NADP+

## Products
3-amino-2,3-dideoxy-scyllo-inosose; NADH; NADPH; H+

## Pathways
Neomycin, kanamycin and gentamicin biosynthesis (map00524)
Biosynthesis of secondary metabolites (map01110)

The enzyme described above: 2-deoxy-scyllo-inosamine dehydrogenase
EC 1.1.1.329
Class: Oxidoreductases > Acting on the CH-OH group of donors > With NAD+ or NADP+ as acceptor
Systematic name: 2-deoxy-scyllo-inosamine:NAD(P)+ 1-oxidoreductase
Also called: neoA (gene name); kanK (gene name, ambiguous); kanE (gene name, ambiguous)

## Comment
Requires zinc. Involved in the biosynthetic pathways of several clinically important aminocyclitol antibiotics, including kanamycin, neomycin and ribostamycin. cf. EC 1.1.99.38, 2-deoxy-scyllo-inosamine dehydrogenase (AdoMet-dependent).

## Orthologs
2-deoxy-scyllo-inosamine dehydrogenase (neoA, kanK, K13548)

## History
EC 1.1.1.329 created 2012

## References
Kudo F et al. Biosynthesis of 2-deoxystreptamine by three crucial enzymes in Streptomyces fradiae NBRC 12773. J Antibiot (Tokyo) 58:766-74 (2005) PMID:16506694
Nepal KK et al. Heterologous production of paromamine in Streptomyces lividans TK24 using kanamycin biosynthetic genes from Streptomyces kanamyceticus ATCC12853. Mol Cells 27:601-8 (2009) PMID:19466609
